# CUL1+FBXW2+SKP1
Organism: Homo sapiens
Identifier: complex of P63208_Q13616_Q9UKT8

Regulation collected from pathway and interaction resources:
1. CDC34 (Ubiquitin-conjugating enzyme E2 R1) activates CUL1+FBXW2+SKP1 [SIGNOR; PMID 25425648]

Intercellular roles and location: intracellular